mapk8b (ZFIN:ZDB-GENE-010202-1)
Organism: Danio rerio
Type: Gene Ontology causal activity model

Annotated activities:
- mapk8b acts causally upstream of or within determination of dorsal identity [mutant phenotype: PMID 17681137]